Coenzyme A biosynthesis in Desulfotalea psychrophila (strain LSv54 / DSM 12343)

Class: Cofactor biosynthesis

Sub-pathway: CoA from (R)-pantothenate
Step 1 of 5: Type III pantothenate kinase, gene coaX (DP2278), UniProt Q6AKW8, EC 2.7.1.33
  (R)-pantothenate + ATP = (R)-4'-phosphopantothenate + ADP + H(+) [RHEA:16373]
  Cofactors: NH4(+), K(+)
  Location: Cytoplasm
  Function: Catalyzes the phosphorylation of pantothenate (Pan), the first step in CoA biosynthesis.
  Evidence for the pathway: by sequence model
Step 4 of 5: Phosphopantetheine adenylyltransferase, gene coaD (DP2774), UniProt Q6AJH7, EC 2.7.7.3
  (R)-4'-phosphopantetheine + ATP + H(+) = 3'-dephospho-CoA + diphosphate [RHEA:19801]
  Cofactors: Mg(2+)
  Location: Cytoplasm
  Function: Reversibly transfers an adenylyl group from ATP to 4'-phosphopantetheine, yielding dephospho-CoA (dPCoA) and pyrophosphate.
  Evidence for the pathway: by sequence model
Step 5 of 5: Dephospho-CoA kinase, gene coaE (DP2729), UniProt Q6AJM2, EC 2.7.1.24
  3'-dephospho-CoA + ATP = ADP + CoA + H(+) [RHEA:18245]
  Location: Cytoplasm
  Function: Catalyzes the phosphorylation of the 3'-hydroxyl group of dephosphocoenzyme A to form coenzyme A.
  Evidence for the pathway: by sequence model
